Collagen type V trimer variant 2
Organism: Homo sapiens
Complex Portal accession: CPX-1728
Also called: Type V collagen variant 2
Assembly: Heterotrimer.

Form the fibrils of tendon, ligaments and bones, also present in skin. In bones the fibrils are mineralized with calcium hydroxyapatite.

Properties: Triple-helices consisting of about 1000 amino acids per chain forming a coiled coil structure. Each polypeptide forms a left-handed helix in which every third residue, glycine, comes into the centre of the superhelix. Propeptides (telopeptides) at both ends of the molecular precursor undergo highly complex fibrillogenesis but a significant globular region remains uncleaved. Type V collagens are located within heterotypic fibrils and might actually constitute the core of fibrils.

Gene Ontology: collagen type V trimer (GO:0005588); collagen fibril organization (GO:0030199); extracellular matrix structural constituent (GO:0005201)

Components:
COL5A2 (Collagen alpha-2(V) chain, UniProt P05997), 1 copy
COL5A1 (Collagen alpha-1(V) chain, UniProt P20908), 1 copy
COL5A3 (Collagen alpha-3(V) chain, UniProt P25940), 1 copy

hu.MAP: huMAP3_07100.1
Evidence: biological system reconstruction evidence based on inference from background scientific knowledge used in manual assertion (ECO:0005547)
References: PMID 1916105, PMID 17876790, PMID 37158802